A drug

Properties:
Formula: C6550H10092N1724O2048S52
Exact mass: 147332.4027
Mol weight: 147424.01
Type: Peptide Monoclonal antibody
Sequence: (Heavy chain) EVQLVESGGG LVKPGGSLKL SCAASGYTFT SYVMHWVRQA PGKGLEWIGY INPYNDGTKY NEKFQGRVTI SSDKSISTAY MELSSLRSED TAMYYCARGT YYYGTRVFDY WGQGTLVTVS SASTKGPSVF PLAPSSKSTS GGTAALGCLV KDYFPEPVTV SWNSGALTSG VHTFPAVLQS SGLYSLSSVV TVPSSSLGTQ TYICNVNHKP SNTKVDKKVE PKSCDKTHTC PPCPAPELLG GPDVFLFPPK PKDTLMISRT PEVTCVVVDV SHEDPEVQFN WYVDGVEVHN AKTKPREEQF NSTFRVVSVL TVVHQDWLNG KEYKCKVSNK ALPAPEEKTI SKTKGQPREP QVYTLPPSRE EMTKNQVSLT CLVKGFYPSD IAVEWESNGQ PENNYKTTPP MLDSDGSFFL YSKLTVDKSR WQQGNVFSCS VMHEALHNHY TQKSLSLSPG K (Light chain) DIVMTQSPAT LSLSPGERAT LSCRSSKSLQ NVNGNTYLYW FQQKPGQSPQ LLIYRMSNLN SGVPDRFSGS GSGTEFTLTI SSLEPEDFAV YYCMQHLEYP ITFGAGTKLE IKRTVAAPSV FIFPPSDEQL KSGTASVVCL LNNFYPREAK VQWKVDNALQ SGNSQESVTE QDSKDSTYSL SSTLTLSKAD YEKHKVYACE VTHQGLSSPV TKSFNRGEC (Disulfide bridge: H22-H96, H148-H204, H224-L219, H230-H'230, H233-H'233, H265-H325, H371-H429, H'22-H'96, H'148-H'204, H'224-L'219, H'265-H'325, H'371-H'429, L23-L93, L139-L199, L'23-L'93, L'139-L'199)

Efficacy:
Antineoplastic, Anti-CD19 antibody

Diseases:
Diffuse large B-cell lymphoma (CD19-directed)

Targets:
CD19

Pathways of the targets:
PI3K-Akt signaling pathway (hsa04151)
Hematopoietic cell lineage (hsa04640)
B cell receptor signaling pathway (hsa04662)

Name of this drug: Tafasitamab (USAN/INN)
KEGG drug D11601
Also called: Tafasitamab (genetical recombination) (JAN); Tafasitamab-cxix; Monjuvi (TN); Minjuvi (TN)

Classification:
Anatomical Therapeutic Chemical (ATC) classification > L ANTINEOPLASTIC AND IMMUNOMODULATING AGENTS > L01 ANTINEOPLASTIC AGENTS > L01F MONOCLONAL ANTIBODIES AND ANTIBODY DRUG CONJUGATES > L01FX Other monoclonal antibodies and antibody drug conjugates > L01FX12 Tafasitamab
USP drug classification > Antineoplastics > Monoclonal Antibody/Antibody-Drug Conjugate > Anti-CD19 Antibodies > Tafasitamab
Therapeutic category of drugs in Japan > 4  Agents affecting cellular function > 42  Antineoplastics > 429  Miscellaneous > 4291  Other Antitumors
Target-based classification of drugs > Cell surface molecules and ligands > Other cell surface molecules > CD molecules > CD19
New drug approvals in the USA [br08319.html] > New molecular entities and new therapeutic biological products
New drug approvals in Europe [br08329.html] > European public assessment reports (EPAR) authorised medicine
New drug approvals in Japan [br08318.html] > Drugs with new active ingredients
New drug approvals in the USA, Europe and Japan [br08328.html] > Approval dates by FDA, EMA and PMDA
Pharmacogenomic biomarkers [br08341.html] > Somatic variations in targeted cancer therapies

Comment:
Treatment of CD19-positive hematologic malignancies
Therapeutic category: 4291
ATC code: L01FX12
Product: D11601<JP/US>

Cross-references:
CAS: 1422527-84-1
PubChem: 405226468
